Octadecadienoic Acid (cpd29961) in ModelSEED biochemistry

Formed in:
- NADH + O2 + H+ + octadecenoate <=> 2 H2O + NAD + Octadecadienoic Acid (rxn33908, EC 1.14.99.-)
Consumed in:
- NADH + O2 + 3 H+ + Octadecadienoic Acid <=> 2 H2O + NAD + Octadecatrienoic Acid (rxn33909, EC 1.14.99.-)
- ATP + CoA + Octadecadienoic Acid <=> PPi + AMP + C (rxn33919, EC 6.2.1.3)